EXOC5: pathway-derived functional interactions
Reactome functional interaction network. Organism: Homo sapiens.

EXOC5 is acted on by [activation, same complex, shared input] RAB11A, RAB8A.
EXOC5 is acted on by [activation, shared input] RHOQ.
EXOC5 is acted on by [activation] ARF6, C2CD5, MYH9, MYO5A, RAB10, RAB13, RAB14, RAC1.
EXOC5 is acted on by [catalysis, same complex, shared input] MYO1C, RALA.
EXOC5 is functionally linked, without direction, to [same complex, same reaction] CALM3.
EXOC5 is functionally linked, without direction, to [same complex, shared input] ASAP1, CNGA2, CNGA4, CNGB1, EXOC1, EXOC2, EXOC3, EXOC4, EXOC6, EXOC7, EXOC8, PKD1, RAB11FIP3, RAB3IP, RHO.
EXOC5 is functionally linked, without direction, to [shared input] TRIP10.